Equation: leukotriene B4 + reduced [NADPH--hemoprotein reductase] + O2 = 20-hydroxy-leukotriene B4 + oxidized [NADPH--hemoprotein reductase] + H2O + H(+)
Participants:
- leukotriene B4 [leukotriene B4(1−)]: CHEBI:57461; formula C20H31O4, charge -1; SMILES CCCCC/C=C\C[C@@H](O)/C=C/C=C/C=C\[C@@H](O)CCCC(=O)[O-]
- reduced [NADPH--hemoprotein reductase]: GENERIC:11964; reactive part FMNH2 (CHEBI:57618)
- O2 [dioxygen]: CHEBI:15379; formula O2, charge 0; SMILES O=O
- 20-hydroxy-leukotriene B4 [20-hydroxy-leukotriene B4(1−)]: CHEBI:57460; formula C20H31O5, charge -1; SMILES O=C([O-])CCC[C@H](O)/C=C\C=C\C=C\[C@H](O)C/C=C\CCCCCO
- oxidized [NADPH--hemoprotein reductase]: GENERIC:11965; reactive part FMN (CHEBI:58210)
- H2O [water]: CHEBI:15377; formula H2O, charge 0; SMILES O
- H(+) [hydron]: CHEBI:15378; formula H, charge 1; SMILES [H+]
Reaction SMILES (left to right): CCCCC/C=C\C[C@@H](O)/C=C/C=C/C=C\[C@@H](O)CCCC(=O)[O-].CC1=C(C)C=C2C(=C1)NC1=C(NC(=O)NC1=O)N2C[C@H](O)[C@H](O)[C@H](O)COP(=O)([O-])[O-].O=O>>O=C([O-])CCC[C@H](O)/C=C\C=C\C=C\[C@H](O)C/C=C\CCCCCO.CC1=C(C)C=C2C(=C1)/N=C1/C(=O)[N-]C(=O)N=C1N2C[C@H](O)[C@H](O)[C@H](O)COP(=O)([O-])[O-].[H]O[H].[H+]
Status: approved, chemically balanced.

Enzymes curated in Swiss-Prot (5 proteins, 3 organisms):
- Homo sapiens (Human): CYP4F2 (P78329; physiological direction left-to-right; experimental; PMID:10833273, PMID:8026587, PMID:9799565); CYP4F3 (Q08477; physiological direction left-to-right; experimental; PMID:11461919, PMID:15364545, PMID:8486631, PMID:9675028)
- Rattus norvegicus (Rat): Cyp4f1 (P33274; physiological direction left-to-right; experimental; PMID:10486137, PMID:14634044); Cyp4f4 (P51869; physiological direction left-to-right; experimental; PMID:14634044, PMID:17418803, PMID:9344476)
- Mus musculus (Mouse): Cyp4f14 (Q9EP75; curator inference)

Literature: PMID:9675028, PMID:15364545, PMID:14634044, PMID:9344476, PMID:8026587, PMID:24632148, PMID:9539102, PMID:10486137, PMID:17341693, PMID:9799565, PMID:10833273, PMID:17418803

Enzyme classification: EC 1.14.14.94, leukotriene-B4 20-monooxygenase
Gene Ontology function: GO:0050051 leukotriene-B4 20-monooxygenase activity
Cross-references: MetaCyc LEUKOTRIENE-B4-20-MONOOXYGENASE-RXN; KEGG R03866
Rhea entry RHEA:22176.
